A human disease entry

[Pathogens]
* Human metapneumovirus

The disease described above: Human metapneumovirus infection
KEGG disease H01063
Category: Viral infectious disease

Human metapneumovirus (hMPV) is an emerging human respiratory pathogen first reported in 2001. hMPV is widely distributed that nearly all individuals have been exposed to the virus by age of 5 years. It causes mild to severe cough, bronchiolitis, and pneumonia and these symptoms cannot be distinguished from those caused by the respiratory syncytial virus, influenza and parainfluenza viruses.

[Classification]
* Human diseases in ICD-11 classification > 12 Diseases of the respiratory system > Lung infections > CA40  Pneumonia
* Genome-based classification of infectious diseases > Viral infections > Infections caused by -ssRNA viruses

[Cross-references]
* ICD-11: CA40.13

[References]
* Alto WA. Human metapneumovirus: a newly described respiratory tract pathogen. J Am Board Fam Pract 17:466-9 (2004) doi:10.3122/jabfm.17.6.466
* Kahn JS. Human metapneumovirus: a newly emerging respiratory pathogen. Curr Opin Infect Dis 16:255-8 (2003) doi:10.1097/01.qco.0000073776.11390.bb
